Emerging Role of Flavonoids as the Treatment of Depression
Emerging Role of Flavonoids as the Treatment of Depression. Arzoo Pannu, et al. Biomolecules. 2021 Dec;11(12):1825. PMC8698856, F52

Effect of flavonoids on BDNF/TrkB signalling pathway. BDNF, brain-derived neurotrophic factor; TrkB, tropomyosin receptor kinase B; Ras, rapidly accelerated sarcoma; Raf, rapidly accelerated fibrosarcoma; MEK, mitogen-activated protein kinase; ERK, extracellular regulated kinase; RSK, ribosomal S6 kinase; P13K, phosphoinositide 3-kinases; PDK1, 3-phosphoinositide-dependent kinase 1; Akt(PKB), protein kinase B; PLCγ, phospholipase C gamma; IP3, inositol trisphosphate; CAMK, Ca2+/calmodulin-dependent protein kinase; DAG, diacylglycerol; PKC, protein kinase C; CREB, cAMP-response element binding protein.

Candidate Mus musculus genes, from OCR of the figure and alias matching: ras, Bdnf, Pdk1
